RNA Helicase DDX3: A Double-Edged Sword for Viral Replication and Immune Signaling
RNA Helicase DDX3: A Double-Edged Sword for Viral Replication and Immune Signaling. Tomás Hernández-Díaz, et al. Microorganisms. 2021 Jun;9(6):1206. PMC8227550, F4

Participation of DDX3 during HCV replication. Two phenomena are described, HCV core protein directly interacts with DDX3 and DDX3 binds the HCV RNA. The interaction between HCV core and DDX3 results in the translocation of DDX3 to lipid droplets and viral replication sites, avoiding type-I IFN pathway activation. On the other hand, DDX3 binds the HCV RNA, inducing stress granules assembly and promoting DDX3 relocalization to lipid droplets to carry out viral assembly and viral replication.
